# PDR12, ABC transporter G family member 40 (Arabidopsis thaliana)

Lipid-related gene in the LIPID MAPS Proteome Database (LMP009747). Gene ID 838122. UniProt Q9M9E1.

Synonyms: ABCG40; ARABIDOPSIS THALIANA ATP-BINDING CASSETTE FAMILY G 40; ATABCG40; ATP-BINDING CASSETTE FAMILY G40; ATPDR12; PDR12; pleiotropic drug resistance 12; PLEIOTROPIC DRUG RESISTANCE 12; T16N11.3; T16N11_3
Alternate names: ABC transporter G family member 40
Summary: ABC transporter family involved in ABA transport and resistance to lead. Localizes to plasma membrane. Upregulated by lead. Expressed in leaves, flowers, stomata and roots.
Function: May be a general defense protein (By similarity). Functions as a pump to exclude Pb(2+) ions and/or Pb(2+)- containing toxic compounds from the cytoplasm. Contributes to Pb(2+) ions resistance. Confers some resistance to the terpene sclareol. {ECO:0000250, ECO:0000269 PubMed:14526118, ECO:0000269 PubMed:15923333}.
Induction: Circadian-regulation. Expression increase during the dark phase and decrease during the light phase. Induced by cycloheximide (CHX), sclareol, and heavy metals such as Pb(2+) ions. ETR1-, EIN2-, JAR1-, NPR1- and EDS5-dependent induction by incompatible fungal pathogens (A.brassicicola), by compatible fungal pathogens (S.sclerotiorum and F.oxysporum), and by compatible bacterial pathogens (P.syringae pv tomato). Also induced by phytohormones such as salicylic acid (SA), methyl jasmonate (MeJA) and ethylene. {ECO:0000269 PubMed:12430018, ECO:0000269 PubMed:14526118, ECO:0000269 PubMed:15923333}.
Similarity: Belongs to the ABC transporter superfamily. ABCG family. PDR (TC 3.A.1.205) subfamily. {ECO:0000305}.
Similarity: Contains 2 ABC transmembrane type-2 domains. {ECO:0000305}.
Similarity: Contains 2 ABC transporter domains. {ECO:0000255 PROSITE-ProRule:PRU00434}.
Subcellular Location: Cell membrane {ECO:0000269 PubMed:15923333}; Multi-pass membrane protein {ECO:0000269 PubMed:15923333}.
Tissue Specificity: Ubiquitous with higher levels in leaves, stems and flowers. {ECO:0000269 PubMed:12430018, ECO:0000269 PubMed:14526118, ECO:0000269 PubMed:15923333}.
GO function: ATP binding (IEA); ATPase activity (IEA)
GO process: abscisic acid transport (IDA); defense response (IEA); drug transmembrane transport (ISS); lead ion transport (IMP); response to ethylene (TAS); response to jasmonic acid (TAS); response to ozone (IEP); response to salicylic acid (TAS); terpenoid transport (IDA)
GO component: integral component of membrane (IEA); plasma membrane (IDA)
Domains: AAA+ ATPase domain; ABC-2 type transporter; ABC-transporter extracellular N-terminal domain; ABC_transporter-like; P-loop containing nucleoside triphosphate hydrolase; Plant PDR ABC transporter associated